Reaction: H2O + 2-Aminobenzoyl-KLKFSKQ-N-(2,4-dinitrophenyl)ethylenediamine <-> FSKQ-N-(2,4-dinitrophenyl)ethylenediamine + 2-Aminobenzoyl-KLK (SABIO-RK)

Trypanosoma cruzi: cruzipain (EC 3.4.22.51).
  - H2O + 2-Aminobenzoyl-KLKFSKQ-N-(2,4-dinitrophenyl)ethylenediamine => FSKQ-N-(2,4-dinitrophenyl)ethylenediamine + 2-Aminobenzoyl-KLK; rate law Michaelis-Menten; recombinant; pH 6.5, 30 °C; Km(2-Aminobenzoyl-KLKFSKQ-N-(2,4-dinitrophenyl)ethylenediamine) 7.9e-06 M, kcat/Km(2-Aminobenzoyl-KLKFSKQ-N-(2,4-dinitrophenyl)ethylenediamine) 1.797e+06 M^-1 s^-1, kcat 14.2 s^-1